One subsystem of OptFlux repository model iCyh755, a genome-scale metabolic model of an organism that the file does not name: 8 reactions and 6 genes.
The model file names no subsystems; reactions are grouped by the subsystem or pathway that their identifiers have in BiGG, VMH, KEGG or MetaCyc, so a group may be only a fragment of its pathway.

reaction | equation | compartment | EC | gene rule | PMID
ATP:alpha-D-glucose-1-phosphate adenyltransferase | H+ + ATP + Glucose-1-phosphate => PPi + ADPglucose | cytosol | 2.7.7.27 | Cyan8802_4103 | -
alpha,alpha-Trehalose glucohydrolase | H2O + TRHL => 2 D-Glucose | cytosol | 3.2.1.28 | Cyan8802_1430 or Cyan8802_1430 | -
Amylomaltase (maltotriose) | Maltose + Amylotriose <=> D-Glucose + Maltotetraose | cytosol | 2.4.1.25 | Cyan8802_1708 | -
Amylomaltase (maltotetraose) | Maltose + Maltotetraose <=> D-Glucose + Maltopentaose | cytosol | 2.4.1.25 | Cyan8802_1708 | -
Amylomaltase (maltopentaose) | Maltose + Maltopentaose <=> D-Glucose + Maltohexaose | cytosol | 2.4.1.25 | Cyan8802_1708 | -
alpha-D-Glucoside glucohydrolase | H2O + Maltose => 2 D-Glucose | cytosol | 3.2.1.20 | Cyan8802_1971 | -
CTP:D-glucose-1-phosphate cytidylyltransferase | Glucose-1-phosphate + CTP <=> PPi + CDP-glucose | cytosol | 2.7.7.33 | Cyan8802_2782 | -
beta-D-Glucose 1-phosphate 1,6-phosphomutase | beta-D-Glucose 1-phosphate <=> beta-D-Glucose 6-phosphate | cytosol | 5.4.2.6 | Cyan8802_4075 | -

Subsystem: Starch and sucrose metabolism